hypothetical protein (PA3519)

Organism: Pseudomonas aeruginosa PAO1
Location: Cytoplasmic
Specific function: hydrolase activity, hydrolyzing O-glycosyl compounds

Gene Ontology
Component: periplasmic space
Function: hydrolase activity, hydrolyzing O-glycosyl compounds